Organism: Homo sapiens
Source: GPCRdb, functional category of intercellular communication
Parent category: receptor

Members (7):
- ADGRG1, ADGRG2, ADGRG3, ADGRG4, ADGRG5, ADGRG6, ADGRG7

Category: class b2 adhesion adhesion adgrg